# proteasome chaperone 1
KEGG ortholog K11879
Symbol: PBA1, POC1

Genes in model organisms:
Saccharomyces cerevisiae (budding yeast): PBA1
